Vitamin A Transporters in Visual Function: A Mini Review on Membrane Receptors for Dietary Vitamin A Uptake, Storage, and Transport to the Eye
Vitamin A Transporters in Visual Function: A Mini Review on Membrane Receptors for Dietary Vitamin A Uptake, Storage, and Transport to the Eye. Nicasio Martin Ask, et al. Nutrients. 2021 Nov;13(11):3987. PMC8620617, F4

Overview of the transport pathway of vitamin A and the important proteins involved from its entrance through the enterocytes, to its influx and efflux from storage in hepatocytes, and its entrance to peripheral tissues. Questions about RBPR2 function in the intestines, probable efflux capability, and signaling mechanism for vitamin A release into serum are included. ROL—All-trans Retinol; CRBP1—Cellular Retinol Binding Protein 1; CRBP2—Cellular Retinol Binding Protein 2; STRA6—Stimulated by Retinoic Acid 6; RBPR2—Retinol Binding Protein 4 Receptor 2; RBP4—Retinol Binding Protein 4; TTR—Transthyretin; atRA—All-Trans Retinoic Acid; 11-Cis-RAL—11-Cis-Retinal; Apo—Unbound state; Holo—Bound state. Created with BioRender.com.

Text mining of the figure suggests these Homo sapiens genes: TTR, STRA6, LRAT, RBP4
